MNXR190484: Acetoacetyl-CoA:acetate CoA-transferase

Reaction: acetoacetyl-CoA (MNXM1103802) + diphosphate (MNXM11) + AMP (MNXM728294) = ATP (MNXM3) + CoA (MNXM727276) + acetoacetate (MNXM729595)
Mass and charge balanced.
Compounds:
- acetoacetyl-CoA (MNXM1103802; chebi:57286), C25H36N7O18P3S, charge -4, SMILES CC(=O)CC(=O)SCCNC(=O)CCNC(=O)[C@H](O)C(C)(C)COP(=O)([O-])OP(=O)([O-])OC[C@H]1O[C@@H](N2C=NC3=C2N=CN=C3N)[C@H](O)[C@@H]1OP(=O)([O-])[O-]
- diphosphate (MNXM11; chebi:33019), HO7P2, charge -3, SMILES [H]OP(=O)([O-])OP(=O)([O-])[O-]
- AMP (MNXM728294; chebi:456215), C10H12N5O7P, charge -2, SMILES NC1=NC=NC2=C1N=CN2[C@@H]1O[C@H](COP(=O)([O-])[O-])[C@@H](O)[C@H]1O
- ATP (MNXM3; chebi:30616), C10H12N5O13P3, charge -4, SMILES NC1=NC=NC2=C1N=CN2[C@@H]1O[C@H](COP(=O)([O-])OP(=O)([O-])OP(=O)([O-])[O-])[C@@H](O)[C@H]1O
- CoA (MNXM727276; chebi:57287), C21H32N7O16P3S, charge -4, SMILES CC(C)(COP(=O)([O-])OP(=O)([O-])OC[C@H]1O[C@@H](N2C=NC3=C2N=CN=C3N)[C@H](O)[C@@H]1OP(=O)([O-])[O-])[C@@H](O)C(=O)NCCC(=O)NCCS
- acetoacetate (MNXM729595; chebi:13705), C4H5O3, charge -1, SMILES CC(=O)CC(=O)[O-]
EC numbers: 6.2.1.16 (acetoacetate--CoA ligase)

The same reaction in each source database:
- BiGG AACOAT (Acetoacetyl-CoA:acetate CoA-transferase): Acetoacetyl-CoA + AMP C10H12N5O7P + Diphosphate = Acetoacetate + ATP C10H12N5O13P3 + Coenzyme A
- BiGG r0321 (Acetoacetate:CoA ligase (AMP-forming) Butanoate metabolism): Acetoacetyl-CoA + AMP C10H12N5O7P + Diphosphate = ATP C10H12N5O13P3 + Coenzyme A + Acetoacetate
- KEGG R01357 (acetoacetate:CoA ligase (AMP-forming)): ATP + Acetoacetate + CoA <=> AMP + Diphosphate + Acetoacetyl-CoA
- MetaCyc ACETOACETATE--COA-LIGASE-RXN: coenzyme A + acetoacetate + ATP => acetoacetyl-CoA + diphosphate + AMP
- Rhea 16117: acetoacetate + ATP + CoA = acetoacetyl-CoA + AMP + diphosphate
- SABIO-RK 1561: ATP + Coenzyme A + Acetoacetate = Diphosphate + AMP + Acetoacetyl-CoA
- ModelSEED rxn00988 (Acetoacetate:CoA ligase (AMP-forming); R01357; acetoacetate-CoA ligase; acetoacetate:CoA ligase (AMP-forming); acetoacetyl-CoA synthetase): ATP + CoA + Acetoacetate = PPi + AMP + H+ + Acetoacetyl-CoA
- VMH AACOAT: ATP + Coenzyme A + Acetoacetate => AMP + Diphosphate + Acetoacetyl-CoA
- VMH r0321: Coenzyme A + Acetoacetate + ATP => Acetoacetyl-CoA + AMP + Diphosphate
